# cytochrome P450 family 97 subfamily B polypeptide 3
KEGG ortholog K24543
Symbol: CYP97B3

## Functional classification
- KEGG Orthology (KO) > Brite Hierarchies > Protein families: metabolism > Cytochrome P450
- Cytochrome P450 > Cytochrome P450, plant type > CYP97 family

## Genes in model organisms
- Arabidopsis thaliana (thale cress): CYP97B3
- Oryza sativa japonica (Japanese rice): 4328451

## References
- Kim JE et al. Over-expression of Arabidopsis thaliana carotenoid hydroxylases individually and in combination with a beta-carotene ketolase provides insight into in vivo functions. Phytochemistry 71:168-78 (2010) doi:10.1016/j.phytochem.2009.10.011
